MNXR151601: reaction in the MetaNetX namespace

Reaction: succinate semialdehyde + 2 H(+) + isochorismate = pyruvate + 2-succinyl-6-hydroxycyclohexa-2,4-diene-1-carboxylic acid
Mass and charge balanced.
Compounds:
- succinate semialdehyde (MNXM172; chebi:57706), C4H5O3, charge -1, SMILES O=CCCC(=O)[O-]
- H(+) (MNXM1; mnx:PROTON), H, charge 1, SMILES [H+]
- isochorismate (MNXM799; chebi:29780), C10H8O6, charge -2, SMILES C=C(O[C@H]1C=CC=C(C(=O)[O-])[C@@H]1O)C(=O)[O-]
- pyruvate (MNXM23; chebi:15361), C3H3O3, charge -1, SMILES CC(=O)C(=O)[O-]
- 2-succinyl-6-hydroxycyclohexa-2,4-diene-1-carboxylic acid (MNXM727527; chebi:11656), C11H12O6, charge 0, SMILES O=C(O)CCC(=O)C1=CC=CC(O)C1C(=O)O

The same reaction in each source database:
- BiGG SHCHCS: 2-Succinyl-6-hydroxy-2,4-cyclohexadiene-1-carboxylate + Pyruvate = Isochorismate + Succinic semialdehyde
- VMH SHCHCS: Succinic semialdehyde + Isochorismate => Pyruvate + 2-Succinyl-6-hydroxy-2,4-cyclohexadiene-1-carboxylate
